Gls (MGI:MGI:95752)
GO-CAM causal activity model. Organism: Mus musculus.

Annotated activities:
- Gls has glutaminase activity [PMID 16641247]
- Gls acts causally upstream of or within regulation of respiratory gaseous exchange by nervous system process [PMID 16641247]
- Gls acts causally upstream of or within L-glutamine catabolic process [PMID 16641247]
- Gls acts causally upstream of or within suckling behavior [PMID 16641247]
- Gls acts causally upstream of or within chemical synaptic transmission [PMID 16641247]